MNXR122842: geosmin synthase

Reaction: (1S,4aS)-1,4a-dimethyl-1,2,3,4,4a,5,6,8a-octahydronaphthalene + H2O = (-)-geosmin
Mass and charge balanced.
Compounds:
- (1S,4aS)-1,4a-dimethyl-1,2,3,4,4a,5,6,8a-octahydronaphthalene (MNXM3393; chebi:61680), C12H20, charge 0, SMILES C[C@H]1CCC[C@@]2(C)CCC=CC12
- H2O (WATER; mnx:WATER), H2O, charge 0, SMILES [H]O[H]
- (-)-geosmin (MNXM732943; chebi:46702), C12H22O, charge 0, SMILES C[C@H]1CCC[C@@]2(C)CCCC[C@]12O
EC numbers: 4.1.99.16 (geosmin synthase)

The same reaction in each source database:
- MetaCyc RXN-9476: (8S,9S,10S)-8,10-dimethyl-1-octalin + H2O => (-)-geosmin
- Rhea 30455: (1S,4aS)-1,4a-dimethyl-1,2,3,4,4a,5,6,8a-octahydronaphthalene + H2O = (-)-geosmin
- ModelSEED rxn25600 (geosmin synthase; RXN-9476.c): H2O + (1S,4aS,8aS)-1,4a-dimethyl-1,2,3,4,4a,5,6,8a-octahydronaphthalene = Geosmin
